Automatic matches of the figure's words to Homo sapiens gene names (unchecked): RIPK1, TRADD, RELA, OTULIN, BCR, SHARPIN

Caption: Overview of the canonical NF-κB signalling pathway and the role of A20 and OTULIN proteins (created by Biorender). Mutations in proteins that can result in BD-like phenotypes are shown in bold. Induction of the pathway by Toll-like receptors (TLRs), T-cell receptors (TCRs), B-cell receptors (BCRs) and cytokine receptors (TNFα, IL-1β, IL-6, etc.) initiates a cascade, followed by the stimulation of IκB kinase (IKK) complex, which consists of three subunits: IKKα, IKKβ, and IKKγ (NEMO, NF-κB essential modulator). Activation of IκBα via phosphorylation leads to release of NF-κB1, which is essentially a dimer composed of RelA/p65 and p50. RelA/p50 complex subsequently translocates to the nucleus, leading to activation of the NF-κB pathway, regulation of genes and, ultimately, transcription of proinflammatory cytokines. Linear ubiquitin chain assembly complex (LUBAC) that consists of HOIL-1, HOIP and SHARPIN activates NF-κB pathway by ligation of linear ubiquitin chains to NEMO and RIP1. OTU deubiquitinase with linear linkage specificity (OTULIN) functions as a deubiquitinating enzyme that catalyzes linear ubiquitin chains from proteins modified by the LUBAC, thereby controlling overactivation of the NF-κB pathway. Similarly, A20 protein is also shown to contain deubiquitinase and E3 ligase domains, which also results in deubiquitination of NF-κB upstream proteins, hence negatively regulating inflammation. These findings may elucidate the mechanisms by which mutations in A20 and OTULIN result in overactivation of the NF-κB signalling pathway and, consequently, enhanced inflammatory response. Abbreviations: IKKα and IKKβ, inhibitor of nuclear factor kappa kinase subunit α and β; LUBAC, linear ubiquitin chain assembly complex; NEMO, NF-κB essential modulator; NF-κB, nuclear factor kappa-B; RIPK1, the death domain-containing protein kinase receptor-interacting protein 1; TNFα, tumour necrosis factor-alpha; TNFR, tumour necrosis factor receptor; TRADD, tumour necrosis factor receptor-1-associated death domain protein. TRAF 2/5:TNF receptor-associated factor 2 and 5.
Paper: Paediatric Behçet’s Disease: A Comprehensive Review with an Emphasis on Monogenic Mimics. Ovgu Kul Cinar, et al. J Clin Med. 2022 Mar;11(5):1278. PMC8911352, F2
Pathway figure: Paediatric Behçet’s Disease: A Comprehensive Review with an Emphasis on Monogenic Mimics
